Enzyme: galactosylceramidase
EC 3.2.1.46
Class: Hydrolases > Glycosylases > Glycosidases, i.e. enzymes that hydrolyse O- and S-glycosyl compounds
Systematic name: D-galactosyl-N-acylsphingosine galactohydrolase
Also called: cerebroside galactosidase; galactocerebroside.beta-galactosidase; galactosylcerebrosidase; galactocerebrosidase; ceramide galactosidase; galactocerebroside galactosidase; galactosylceramide.beta-galactosidase; cerebroside beta-galactosidase; galactosylceramidase I; beta-galactosylceramidase; galactocerebroside-beta-D-galactosidase; lactosylceramidase I; beta-galactocerebrosidase; lactosylceramidase

[Reaction]
- a D-galactosyl-N-acylsphingosine + H2O = D-galactose + a ceramide

[Reactions in KEGG]
- Psychosine + H2O <=> D-Galactose + Sphingosine (R13179)
- Galactosylceramide + H2O <=> D-Galactose + N-Acylsphingosine (R03617)

[Substrates]
- D-galactosyl-N-acylsphingosine; H2O

[Products]
- D-galactose; ceramide

[Pathways]
- Sphingolipid metabolism (map00600)
- Metabolic pathways (map01100)

[Comment]
- cf. EC 3.2.1.62 glycosylceramidase.

[Orthologs]
- galactosylceramidase (GALC, K01202): human GALC

[History]
- EC 3.2.1.46 created 1972

[References]
- Brady RO et al. The metabolism of glucocerebrosides. 3. Purification and properties of a glucosyl- and galactosylceramide-cleaving enzyme from rat intestinal tissue. J Biol Chem 240:3766-70 (1965) PMID:5320641
